Pathway: IMP biosynthesis via de novo pathway
Organism: Moorella thermoacetica (strain ATCC 39073 / JCM 9320)

Class: Purine metabolism

Sub-pathway: 5-amino-1-(5-phospho-D-ribosyl)imidazole from N(2)-formyl-N(1)-(5-phospho-D-ribosyl)glycinamide
Step 1 of 2: Phosphoribosylformylglycinamidine synthase subunit PurL, gene purL (Moth_2048), UniProt Q2RGU5, EC 6.3.5.3
  N(2)-formyl-N(1)-(5-phospho-beta-D-ribosyl)glycinamide + L-glutamine + ATP + H2O = 2-formamido-N(1)-(5-O-phospho-beta-D-ribosyl)acetamidine + L-glutamate + ADP + phosphate + H(+) [RHEA:17129]
  Location: Cytoplasm
  Evidence for the pathway: by sequence model
Step 1 of 2: Phosphoribosylformylglycinamidine synthase subunit PurQ, gene purQ (Moth_2049), UniProt Q2RGU4, EC 6.3.5.3, 3.5.1.2
  N(2)-formyl-N(1)-(5-phospho-beta-D-ribosyl)glycinamide + L-glutamine + ATP + H2O = 2-formamido-N(1)-(5-O-phospho-beta-D-ribosyl)acetamidine + L-glutamate + ADP + phosphate + H(+) [RHEA:17129]
  L-glutamine + H2O = L-glutamate + NH4(+) [RHEA:15889]
  Location: Cytoplasm
  Function: Part of the phosphoribosylformylglycinamidine synthase complex involved in the purines biosynthetic pathway. Catalyzes the ATP-dependent conversion of formylglycinamide ribonucleotide (FGAR) and glutamine to yield formylglycinamidine ribonucleotide (FGAM) and glutamate. The FGAM synthase complex is composed of three subunits. PurQ produces an ammonia molecule by converting glutamine to glutamate. PurL transfers the ammonia molecule to FGAR to form FGAM in an ATP-dependent manner. PurS interacts with PurQ and PurL and is thought to assist in the transfer of the ammonia molecule from PurQ to PurL.
  Evidence for the pathway: by sequence model
Step 2 of 2: Phosphoribosylformylglycinamidine cyclo-ligase, gene purM (Moth_2046), UniProt Q2RGU7, EC 6.3.3.1
  2-formamido-N(1)-(5-O-phospho-beta-D-ribosyl)acetamidine + ATP = 5-amino-1-(5-phospho-beta-D-ribosyl)imidazole + ADP + phosphate + H(+) [RHEA:23032]
  Location: Cytoplasm
  Evidence for the pathway: by sequence model

Sub-pathway: 5-formamido-1-(5-phospho-D-ribosyl)imidazole-4-carboxamide from 5-amino-1-(5-phospho-D-ribosyl)imidazole-4-carboxamide (10-formyl THF route)
Step 1 of 1: Bifunctional purine biosynthesis protein PurH, gene purH (Moth_2044), UniProt Q2RGU9, EC 2.1.2.3, 3.5.4.10
  (6R)-10-formyltetrahydrofolate + 5-amino-1-(5-phospho-beta-D-ribosyl)imidazole-4-carboxamide = 5-formamido-1-(5-phospho-D-ribosyl)imidazole-4-carboxamide + (6S)-5,6,7,8-tetrahydrofolate [RHEA:22192]
  IMP + H2O = 5-formamido-1-(5-phospho-D-ribosyl)imidazole-4-carboxamide [RHEA:18445]
  Evidence for the pathway: by sequence model

Sub-pathway: IMP from 5-formamido-1-(5-phospho-D-ribosyl)imidazole-4-carboxamide
Step 1 of 1: Bifunctional purine biosynthesis protein PurH, gene purH (Moth_2044), UniProt Q2RGU9, EC 2.1.2.3, 3.5.4.10
  (6R)-10-formyltetrahydrofolate + 5-amino-1-(5-phospho-beta-D-ribosyl)imidazole-4-carboxamide = 5-formamido-1-(5-phospho-D-ribosyl)imidazole-4-carboxamide + (6S)-5,6,7,8-tetrahydrofolate [RHEA:22192]
  IMP + H2O = 5-formamido-1-(5-phospho-D-ribosyl)imidazole-4-carboxamide [RHEA:18445]
  Evidence for the pathway: by sequence model
